(6E)-8-hydroxygeraniol:NADP+ oxidoreductase
KEGG reaction R09928

Equation
(6E)-8-Hydroxygeraniol + NADP+ <=> (6E)-8-Oxogeraniol + NADPH + H+

Compounds
  NADPH (C00005, C21H30N7O17P3)
  NADP+ (C00006, C21H29N7O17P3)
  H+ (C00080, H)
  (6E)-8-Hydroxygeraniol (C17621, C10H18O2)
  (6E)-8-Oxogeraniol (C20223, C10H16O2)

Substrate-product pairs
  NADPH / NADP+ (RC00001)
  (6E)-8-Hydroxygeraniol / (6E)-8-Oxogeraniol (RC02561)

Enzymes
  8-hydroxygeraniol dehydrogenase (EC 1.1.1.324)

Comment
  the first step of two-step reaction (see R08499, R09928+R09929)

Cross-references
  RHEA: 32606
